# Emodin
KEGG compound C10343

## Properties
  Formula: C15H10O5
  Exact mass: 270.0528
  Mol weight: 270.24

## Reactions
  S-Adenosyl-L-methionine + Emodin <=> S-Adenosyl-L-homocysteine + Questin (R10472, EC 2.1.1.283)

## Classification
  Lipids > PK  Polyketides > PK13 Aromatic polyketides > PK1304 Anthracenes and phenanthrenes
  Phytochemical compounds > Polyketides > Anthraquinones > Anthraquinone type

## Cross-references
  CAS: 518-82-1
  PubChem: 12529
  ChEBI: 42223
  LIPIDMAPS: LMPK13040008
  KNApSAcK: C00000555
  PDB-CCD: EMO[PDBj]
  NIKKAJI: J6.587K
